necrostatin-1
Gallus gallus, Comparative Toxicogenomics Database, MeSH C507699

Interactions in context:
- necrostatin-1 inhibits the reaction [[Cadmium Chloride results in increased abundance of Cadmium] which results in increased expression of ATF6B mRNA] (PMID 37831247)
- necrostatin-1 inhibits the reaction [[Cadmium Chloride results in increased abundance of Cadmium] which results in increased expression of ATF6B protein] (PMID 37831247)
- necrostatin-1 inhibits the reaction [[Cadmium Chloride results in increased abundance of Cadmium] which results in decreased expression of CASP8 mRNA] (PMID 37831247)
- necrostatin-1 inhibits the reaction [[Cadmium Chloride results in increased abundance of Cadmium] which results in decreased expression of CASP8 protein] (PMID 37831247)
- necrostatin-1 inhibits the reaction [[Cadmium Chloride results in increased abundance of Cadmium] which results in increased expression of DDIT3 mRNA] (PMID 37831247)
- necrostatin-1 inhibits the reaction [[Cadmium Chloride results in increased abundance of Cadmium] which results in increased expression of DDIT3 protein] (PMID 37831247)
- necrostatin-1 inhibits the reaction [[Cadmium Chloride results in increased abundance of Cadmium] which results in increased expression of EIF2AK3 mRNA] (PMID 37831247)
- necrostatin-1 inhibits the reaction [[Cadmium Chloride results in increased abundance of Cadmium] which results in increased expression of EIF2AK3 protein] (PMID 37831247)
- necrostatin-1 inhibits the reaction [[Cadmium Chloride results in increased abundance of Cadmium] which results in increased expression of ERN1 mRNA] (PMID 37831247)
- necrostatin-1 inhibits the reaction [[Cadmium Chloride results in increased abundance of Cadmium] which results in increased expression of ERN1 protein] (PMID 37831247)
- necrostatin-1 inhibits the reaction [[Cadmium Chloride results in increased abundance of Cadmium] which results in increased expression of GRP78 mRNA] (PMID 37831247)
- necrostatin-1 inhibits the reaction [[Cadmium Chloride results in increased abundance of Cadmium] which results in increased expression of GRP78 protein] (PMID 37831247)
- necrostatin-1 inhibits the reaction [[Cadmium Chloride results in increased abundance of Cadmium] which results in increased expression of LITAF mRNA] (PMID 37831247)
- necrostatin-1 inhibits the reaction [[Cadmium Chloride results in increased abundance of Cadmium] which results in increased expression of LITAF protein] (PMID 37831247)
- necrostatin-1 inhibits the reaction [[Cadmium Chloride results in increased abundance of Cadmium] which results in increased expression of MAPK9 mRNA] (PMID 37831247)
- necrostatin-1 inhibits the reaction [[Cadmium Chloride results in increased abundance of Cadmium] which results in increased expression of MAPK9 protein] (PMID 37831247)
- necrostatin-1 inhibits the reaction [[Cadmium Chloride results in increased abundance of Cadmium] which results in increased expression of MLKL mRNA] (PMID 37831247)
- necrostatin-1 inhibits the reaction [[Cadmium Chloride results in increased abundance of Cadmium] which results in increased expression of MLKL protein] (PMID 37831247)
- necrostatin-1 inhibits the reaction [[Cadmium Chloride results in increased abundance of Cadmium] which results in increased expression of PARP1 mRNA] (PMID 37831247)
- necrostatin-1 inhibits the reaction [[Cadmium Chloride results in increased abundance of Cadmium] which results in increased expression of PARP1 protein] (PMID 37831247)
- necrostatin-1 inhibits the reaction [[Cadmium Chloride results in increased abundance of Cadmium] which results in increased expression of RIPK1 mRNA] (PMID 37831247)
- necrostatin-1 inhibits the reaction [[Cadmium Chloride results in increased abundance of Cadmium] which results in increased expression of RIPK1 protein] (PMID 37831247)
- necrostatin-1 inhibits the reaction [[Cadmium Chloride results in increased abundance of Cadmium] which results in increased expression of RIPK3 mRNA] (PMID 37831247)
- necrostatin-1 inhibits the reaction [[Cadmium Chloride results in increased abundance of Cadmium] which results in increased expression of RIPK3 protein] (PMID 37831247)
- necrostatin-1 inhibits the reaction [[Cadmium Chloride results in increased abundance of Cadmium] which results in increased expression of TNFRSF1A mRNA] (PMID 37831247)
- necrostatin-1 inhibits the reaction [[Cadmium Chloride results in increased abundance of Cadmium] which results in increased expression of TNFRSF1A protein] (PMID 37831247)
